Caption: Depiction of the CoA biosynthesis pathway showing all the substrates and products in each biosynthetic step. Enzymes are circled in orange while pathway intermediates are boxed in blue.
Paper: Inhibiting Mycobacterium tuberculosis CoaBC by targeting an allosteric site. Vitor Mendes, et al. Nat Commun. 2021;12:143. PMC7794376, F1
Pathway figure: Inhibiting Mycobacterium tuberculosis CoaBC by targeting an allosteric site
